A KEGG ortholog group

Diseases:
Nestor-Guillermo progeria syndrome (H01883)

Functional classification:
KEGG Orthology (KO) > Brite Hierarchies > Protein families: genetic information processing > Chromosome and associated proteins
Chromosome and associated proteins > Eukaryotic type > Histone modification proteins > Other histone modification proteins

The ortholog described above: barrier-to-autointegration factor
KEGG ortholog K21870
Symbol: BANF

Genes in model organisms:
Homo sapiens (human): BANF2, BANF1
Mus musculus (house mouse): Banf1, Banf2
Drosophila melanogaster (fruit fly): baf
Caenorhabditis elegans (nematode): baf-1
Rattus norvegicus (rat): Banf1, Banf2
Danio rerio (zebrafish): banf1

Cross-references:
GO: 0097726

References:
Lee MS and Craigie R. A previously unidentified host protein protects retroviral DNA from autointegration. Proc Natl Acad Sci U S A 95:1528-33 (1998) PMID:9465049
Tifft KE et al. Barrier-to-autointegration factor-like (BAF-L): a proposed regulator of BAF. Exp Cell Res 312:478-87 (2006) doi:10.1016/j.yexcr.2005.11.013
